YNCB0016W (SGD:S000006530)
Organism: Saccharomyces cerevisiae S288C
Type: Gene Ontology causal activity model

Annotated activities:
- YNCB0016W acts in translational elongation [curator inference: PMID 9023104]
- YNCB0016W has triplet codon-amino acid adaptor activity [match to sequence model: PMID 9023104]
Other statements:
- YNCB0016W (located in cytosol) [curator inference: PMID 9023104]